# Delphinidin 3-glucoside 5-caffoyl-glucoside
KEGG compound C16313

[Properties]
* Formula: C36H37O20
* Exact mass: 789.1878
* Mol weight: 789.66

[Reactions]
* Delphinidin 3-glucoside 5-caffoyl-glucoside + UDP-glucose <=> Albireodelphin + UDP (R07923, EC 2.4.1.238)
* Delphinidin 3,5-diglucoside + Caffeoyl-CoA <=> Delphinidin 3-glucoside 5-caffoyl-glucoside + CoA (R07944, EC 2.3.1.153)

[Pathways]
* Anthocyanin biosynthesis (map00942)
* Biosynthesis of secondary metabolites (map01110)

[Classification]
* Lipids > PK  Polyketides > PK12 Flavonoids > PK1201 Anthocyanidins
* Phytochemical compounds > Flavonoids > Flavonoids > Anthocyanidins and anthocyanins
* Glycosides > O-glycosides > Anthocyanin glycosides > Glycosylated delphinidin

[Cross-references]
* PubChem: 47205621
* NIKKAJI: J2.801.741C
